# 2-Hydroxycyclohexan-1-one
KEGG compound C01147
Also called: 2-Hydroxycyclohexanone; Adipoin

Properties
- Formula: C6H10O2
- Exact mass: 114.0681
- Mol weight: 114.1424

Reactions
- 2-Hydroxycyclohexan-1-one + NAD+ <=> Cyclohexane-1,2-dione + NADH + H+ (R03278, EC 1.1.1.174)
- trans-1,2-Cyclohexanediol + NAD+ <=> 2-Hydroxycyclohexan-1-one + NADH + H+ (R03279, EC 1.1.1.174)
- 2-Hydroxycyclohexan-1-one + Oxygen + NADPH + H+ <=> 6-Hydroxyhexan-6-olide + NADP+ + H2O (R03281, EC 1.14.13.66)
- cis-1,2-Cyclohexanediol + NAD+ <=> 2-Hydroxycyclohexan-1-one + NADH (R06621, EC 1.1.1.174)
- NADPH + 2-Hydroxycyclohexan-1-one + H+ + Oxygen <=> NADP+ + 1-Oxa-2-oxo-3-hydroxycycloheptane + H2O (R06622, EC 1.14.13.22)

Pathways
- Caprolactam degradation (map00930)
- Microbial metabolism in diverse environments (map01120)

Cross-references
- CAS: 533-60-8
- PubChem: 4377
- ChEBI: 17878
- NIKKAJI: J11.716A
